RAB24: innate immunity interactions
Curated in InnateDB. Organism: Homo sapiens.

ARG1 physically associates with RAB24 (physical association). anti tag coimmunoprecipitation, epithelial cell, embryonic kidney cell line, PMID 20562859